SynGO synapse annotation of Rgs7bp
Organism: Mus musculus
Type: Gene Ontology causal activity model
Rationale: Fig.5: "Subcellular localization of RGS7, Gβ5 and R7BP in PCs" - "Immunoparticles for R7BP were primarily detected at postsynaptic sites (89.7%; n = 3.266), with low labeling detected at presynaptic sites (10.3%; n = 377; Figures 5G,H). Postsynaptically, labeling for R7BP was mainly found associated with intracellular membranes at cytoplasmic sites in dendritic shafts and spines (72.1%; n = 2.628), with lower frequency along the plasma membrane (17.5%; n = 638; Figures 5G,H). Of the intracellular immunoparticles, most were found in dendritic shafts (66.7%; n = 2.431), and few of them in dendritic spines of PCs (5.4%; n = 197), as also happened for the R7BP immunoparticles along the plasma membrane (13.6%, n = 490 in dendritic shafts; and 4.1%; n = 148, in dendritic spines; Figures 5G,H).?. Experimental description: - "Six adults (P60) C57BL/6 mice obtained from the Animal House Facility, School of Medicine, University of Castilla-La Mancha, were used in this study"

Annotated activities:
1. activity of Rgs7bp [PMID 27965545]
   occurs in: postsynapse (part of cerebellum) [PMID 27965545]

Gene products: Rgs7bp